CK synthesis pathway in Saccharomyces cerevisiae
Promotion of compound K production in Saccharomyces cerevisiae by glycerol. Weihua Nan, et al. Microb Cell Fact. 2020;19:41. PMC7029525, F1

CK synthesis pathway in Saccharomyces cerevisiae. PGM2 phosphoglucomutase 2, UGP1 UTP-glucose-1-phosphate uridylyltransferase 1, UGT1 UDP-glucose glucosyltransferase, FPP farnesyl diphosphate, DMD dammarenediol-II, PPD protopanaxadiol, CK compound K, UDPG uridine diphosphate-glucose

Automatic matches of the figure's words to Homo sapiens gene names (unchecked): PGM2, SLC35A2, VSX1, DMD
